Relations of Homo sapiens DTX3 in INOH, through Pathway Commons
These relations were computed from reaction records, so a cited paper may support only one of the underlying steps. Where INOH names a whole class, such as kinases, every member is listed, tested or not.

DTX3 is in a complex with NOTCH1; NOTCH2; NOTCH3; NOTCH4.